EC 2.4.1.181: hydroxyanthraquinone glucosyltransferase (BRENDA)
Reaction: UDP-glucose + an hydroxyanthraquinone = UDP + a glucosyloxyanthraquinone
Class: Transferases > Glycosyltransferases > Hexosyltransferases
Synonyms: anthraquinone-specific glucosyltransferase, uridine diphosphoglucose-anthraquinone glucosyltransferase

Khouri, H.E.; Ibrahim, R.K. Purification and some properties of five anthraquinone-specific glucosyltransferases from Cinchona succirubra cell suspension culture (1987), Phytochemistry, 26, 2531-2535.
Organisms: Cinchona succirubra
Protein: 5 distinct glucosylating activities with different pI values and substrate specificities, named isoforms I-V
Natural substrates and products: UDP-glucose + a hydroxyanthraquinone -> UDP + a glucosyloxyanthraquinone (a range of anthraquinones and some flavones can act as acceptors)
Substrates and products: UDP-alpha-D-glucose + 1,8-dihydroxyanthraquinone -> UDP + 1-O-beta-D-glucopyranosyl-1,8-dihydroxyanthraquinone; UDP-alpha-D-glucose + 2,6-dihydroxyanthracene-9,10-dione -> UDP + 6-hydroxy-9,10-dioxo-9,10-dihydroanthracen-2-yl beta-D-glucopyranoside; UDP-alpha-D-glucose + anthrapurpurin -> UDP + 2,7-dihydroxy-9,10-dioxo-9,10-dihydroanthracen-1-yl beta-D-glucopyranoside; UDP-alpha-D-glucose + emodin -> UDP + 7,8-dihydroxy-3-methyl-9,10-dioxo-9,10-dihydroanthracen-1-yl beta-D-glucopyranoside; UDP-alpha-D-glucose + quinizarin -> UDP + 4-hydroxy-9,10-dioxo-9,10-dihydroanthracen-1-yl beta-D-glucopyranoside
Metals and ions: no cation requirement
Activators (+): dithiothreitol (63% activation at 10 mM); EDTA (30% activation at 1 mM)
Inhibitors (-): Co2+ (60% inhibition at 1 mM); Cu2+ (50% inhibition at 1 mM); iodoacetamide (60% inhibition at 1 mM); iodoacetate (30% inhibition at 1 mM); Mn2+ (45% inhibition at 10 mM); N-ethylmaleimide (92% inhibition at 1 mM); p-chloromercuribenzoate (47% inhibition at 1 mM, 10 mM dithiothreitol protects); phenylmercuric acetate (80% inhibition at 1 mM, 10 mM dithiothreitol protects); Zn2+ (77% inhibition at 1 mM)
KM: 0.01 mM for emodin (isoform I); 0.01 mM for anthrapurpurin (isoform II); 0.01 mM for quinizarin (isoform III); 0.01 mM for 2,6-dihydroxyanthracene-9,10-dione (isoform IV); 0.01 mM for 1,8-dihydroxyanthraquinone (isoform V)
Source tissue: cell suspension culture
Molecular weight: 50000 Da (gel filtration)
pH optimum: 7 (for isoforms I-V)
Temperature optimum: 30 °C (assay at)
Stability: in absence of SH-group protectors, 50% loss of activity after 48 h, in presence of 14 mM 2-mercaptoethanol, 50% loss of activity after 2 weeks
Storage: -20°C, 25 mM histidine/HCl buffer, pH 7.0, 10% glycerol, 10 mM dithioerythritol, stable for 2 months